# Cav1.2 voltage-gated calcium channel complex, CACNA2D4-CACNB1 variant
Organism: Homo sapiens
Complex Portal accession: CPX-8872
Also called: Calcium channel, L type, cardiac muscle complex; Cardiac muscle dihydropyridin receptor complex; Cardiac muscle VGCC complex
Assembly: Heterotetramer

Voltage‐gated calcium channel which reacts to membrane depolarization by opening to allow Ca2+ to move down an electrochemical gradient. The L-type, high voltage-activated Cav1.2 channel is responsible for excitation-contraction (E-C) coupling of cardiac and, to some extent, smooth muscle. It relays an excitatory depolarization in the T-tubular membrane to the calcium release channel in the sarcoplasmatic membrane. More specifically, rapid depolarization-induced conformational changes of the complex stimulates calcium efflux from the sarcoplasmatic reticulum through the Ryanodine 2 complex (CPX-3156) calcium release channel, which subsequently triggers the contractile apparatus until the calcium concentration is reduced again due to re-uptake into the sarcoplasmic reticulum by the Ca2+-ATPase, ATP2A1 (O14983).

Properties: Total molecular mass of 540 kDa. The complex is comprised of two distinct portions, a heart-shaped body and a 'finger' domain extending from a density at the tip ('nose') of the body domain. The transmembrane regions of the alpha1 subunits all share the canonical voltage-gated ion channel fold, consisting of four homologous repeats, each containing six transmembrane helices (S1-S6), are interwoven in a domain-swapped manner. The four sets of S5 and S6 segments enclose the central pore domain, which is responsible for the selective Ca2+ permeation. The S1-S4 segments in each repeat constitute the voltage sensing domains that undergo conformational shifts in response to membrane potential changes, transmitting the electric signals to pore gating. Beta subunits bind via their guanylate kinase domain to the alpha1 subunit, increasing folding of the channels and protecting the channels from endoplasmic reticulum‐associated proteasomal degradation. The alpha2delta subunit produces an additional increase in current density. Calmodulin binds to the Q motif of CACNA1C and acts as a Ca2+ sensor. Ca(2+)/CaM mediates a negative feedback regulation of the channel. CaBP1 (Q9NZU7) antagonizes the action of calmodulin by binding to the same sites in the C-terminal domain of CACNA1C.

Gene Ontology: L-type voltage-gated calcium channel complex (GO:1990454); calcium ion transmembrane transport (GO:0070588); positive regulation of muscle contraction (GO:0045933); calcium ion binding (GO:0005509); voltage-gated calcium channel activity (GO:0005245)

Components:
1. CACNB1 (Voltage-dependent L-type calcium channel subunit beta-1, UniProt Q02641), 1 copy
2. CACNA1C (Voltage-dependent L-type calcium channel subunit alpha-1C, UniProt Q13936), 1 copy
3. CACNA2D4 processed chain (Voltage-dependent calcium channel subunit alpha-2/delta-4, UniProt Q7Z3S7-PRO_0000304656), 1 copy
4. CACNA2D4 processed chain (Voltage-dependent calcium channel subunit alpha-2/delta-4, UniProt Q7Z3S7-PRO_0000304657), 1 copy

Disease: Timothy syndrome is a multi-system disorder characterized by cardiac, hand, facial and neurodevelopmental features that include QT prolongation, webbed fingers and toes, flattened nasal bridge, low-set ears, small upper jaw, thin upper lip, and characteristic features of autism or autistic spectrum disorders. Less than 20 cases have been reported worldwide. Timothy syndrome is caused by mutations in the CACNA1C gene and is inherited as autosomal dominant trait [MONDO:0010979].
Rhea reactions: RHEA:29671
Evidence: biological system reconstruction evidence based on homology evidence used in manual assertion (ECO:0005610)
References: PMID 16299511, PMID 34072954, PMID 27481713, PMID 15111104, PMID 16382099